A KEGG ortholog group

This ortholog is sulfiredoxin.
KEGG ortholog K12260
Symbol: SRX1
EC: 1.8.98.2

Genes in model organisms
* Homo sapiens (human): SRXN1
* Drosophila melanogaster (fruit fly): Srx
* Saccharomyces cerevisiae (budding yeast): SRX1
* Arabidopsis thaliana (thale cress): SRX
* Rattus norvegicus (rat): Srxn1
* Schizosaccharomyces pombe (fission yeast): srx1
* Oryza sativa japonica (Japanese rice): 9268874
